Relations of Homo sapiens (25S)-3alpha,7alpha-Dihydroxy-5beta-cholestanoyl-CoA in HumanCyc, through Pathway Commons
These relations were computed from reaction records, so a cited paper may support only one of the underlying steps.

(25S)-3alpha,7alpha-Dihydroxy-5beta-cholestanoyl-CoA is produced from (25R)-3alpha,7alpha-dihydroxy-5beta-cholestan-26-oyl-CoA(4-).
(25S)-3alpha,7alpha-Dihydroxy-5beta-cholestanoyl-CoA is used to produce (24E)-3alpha,7alpha-dihydroxy-5beta-cholest-24-en-26-oyl-CoA(4-); (25R)-3alpha,7alpha-dihydroxy-5beta-cholestan-26-oyl-CoA(4-); hydrogen donor.
(25S)-3alpha,7alpha-Dihydroxy-5beta-cholestanoyl-CoA reacts with acceptor.